UTP + D-Glucose 1-phosphate = Pyrophosphate + UDP-D-glucose ( Galactose metabolism )
Source: INOH, through Pathway Commons. Organism: Homo sapiens.
Genes (1): UGP2
Small molecules (4): Diphosphate; UDP-D-glucose; UTP; alpha-D-glucose 1-phosphate
Pathway Commons derived these pairs by rule from the database's reactions. Any PMIDs belong to those reactions, and may not test the pair. Where INOH names a whole class, such as kinases, every member is listed, tested or not.

Binary relations derived from the pathway's reactions:
- Each of UDP-D-glucose, UTP, alpha-D-glucose 1-phosphate is consumed under control of UGP2.
- UDP-D-glucose is used to produce UTP [PMID 17478001]; alpha-D-glucose 1-phosphate.
- Each of UTP, alpha-D-glucose 1-phosphate is used to produce UDP-D-glucose.
- UGP2 controls production of UDP-D-glucose, UTP, alpha-D-glucose 1-phosphate.
- UDP-D-glucose reacts with Diphosphate.
- Diphosphate reacts with UDP-D-glucose.
- UTP reacts with alpha-D-glucose 1-phosphate.